Abequolixron (USAN/INN)
KEGG drug D12298

Properties
  Formula: C34H33ClF3NO3
  Exact mass: 595.2101
  Mol weight: 596.08

Efficacy
  Antineoplastic, LXR agonist

Targets
  NR1H2 (LXRB)
  NR1H3 (LXRA)

Pathways of the targets
  PPAR signaling pathway (hsa03320)

Classification
  Target-based classification of drugs > Nuclear receptors > Thyroid hormone like receptors > Liver X receptor like receptor > NR1H2 (LXRB)
  Target-based classification of drugs > Nuclear receptors > Thyroid hormone like receptors > Liver X receptor like receptor > NR1H3 (LXRA)

Comment
  Chemical structure group: DG03218

Cross-references
  CAS: 610318-54-2
  PubChem: 497620711
